Caption: Overview of methods workflow: (1) curate a real-world ED chest-pain cohort; (2) train a Bayesian network (BN) on structured variables to enable imputation of data not collected in the original encounter as well as to determine mutual-information-optimal diagnostic pathways; (3) simulate GPT-4o diagnostic conversations with stepwise clinical reasoning and data queries; and (4) evaluate GPT-4o’s diagnostic decision making patterns against the BN optimal pathways and against physicians
Paper: Simulated evaluation of large language model stepwise diagnostic reasoning with real-world chest pain encounters and Bayesian networks. Conrad W. Safranek, et al. BMC Med Inform Decis Mak. 2026;26(NA). PMC13037032, F1
Pathway figure: Simulated evaluation of large language model stepwise diagnostic reasoning with real-world chest pain encounters and Bayesian networks
